Organism: Mus musculus
Source: miRTarBase
Content: experimentally tested microRNA to target interactions; genes are those of the organism named

Weak evidence from HITS-CLIP, PMID 19536157 (7):
- Pcdh17 (protocadherin 17)
- D630045J12Rik (RIKEN cDNA D630045J12 gene)
- Rorb (RAR-related orphan receptor beta)
- Slc22a8 (solute carrier family 22 (organic anion transporter), member 8)
- Alkbh1 (alkB homolog 1, histone H2A dioxygenase)
- Ncam1 (neural cell adhesion molecule 1)
- Vps37a (vacuolar protein sorting 37A)

Weak evidence from HITS-CLIP, PMID 21258322 (17):
Brat1, Ccdc127, Cpne3, Kcnip3, Mylk4, Nbeal1, Pstpip2, Rab3c, Rab9b, Rgs8, Sema6a, Sike1, Slc5a8, Snap25, St18, Vps33b, Zfp92

Weak evidence from HITS-CLIP, PMID 23142080 (7):
Vdr, Ceacam20, Fblim1, Ubxn2b, Gnb4, Nrxn1, Slamf1

Weak evidence from HITS-CLIP, PMID 23597149 (28):
Slc1a2, Slc6a6, Cox15, Rpusd2, Il18r1, Cdh12, Lin7a, Egfl6, Rfx3, Asb7, Casp8, Ski, Nwd1, Nsd3, Fbrs, Camk1d, Dnaaf5, Cnih3, Gm5464, Iglon5, Tmco1, Six4, Lrrn4cl, Xrcc3, Unc5d,
Gatc, Has2, Abcc9

Weak evidence from HITS-CLIP, PMID 25083871 (51):
Acmsd, Aplnr, Atosb, B3gnt2, Bltp3b, Ccl28, Ccpg1, Cd28, Clec2h, Cpne9, Ddx6, Dnm3, Ehbp1l1, Eif2s1, Ell2, Eno2, Etv3, Gabpb2, Gabrb2, Gcnt4, Gfod1, Gnaq, Gpatch11, Hecw1, Htr1f,
Htr3b, Il21, Lcorl, Lrrc40, Mfap3l, Neu1, Nrf1, Nsd2, Nxpe3, Prr11, Ptprk, Slc12a2, Slc15a5, Slc24a2, Tbc1d24, Tmem26, Tnfsf15, Tsc22d3, Txlnb, Ubn2, Uqcc4, Xiap, Zbtb39, Zc3h12a, Zeb2,
Zfp729a

microRNA: mmu-miR-297c-5p
